Published model iRS605_fixed: Citric Acid Cycle
Organism: an organism that the file does not name
13 reactions.
The model file names no subsystems; reactions are grouped by the subsystem or pathway that their identifiers have in BiGG, VMH, KEGG or MetaCyc, so a group may be only a fragment of its pathway.

- Citrate <=> Isocitrate in the cytosol. aconitase (EC 4.2.1.3), no gene assigned.
- cis-Aconitate + H2O <=> Isocitrate in the cytosol. aconitase (half-reaction B, Isocitrate hydro-lyase) (EC 4.2.1.3), no gene assigned.
- Isocitrate + Nicotinamide adenine dinucleotide phosphate <=> 2-Oxoglutarate + CO2 + Nicotinamide adenine dinucleotide phosphate - reduced in the cytosol. isocitrate dehydrogenase (NADP), no gene assigned.
- Citrate <=> cis-Aconitate + H2O in the cytosol. aconitase (half-reaction A, Citrate hydro-lyase) (EC 4.2.1.3), no gene assigned.
- Citrate => Acetate + Oxaloacetate in the cytosol. Citrate lyase (EC 4.1.3.6), no gene assigned.
- Acetyl-CoA + H2O + Oxaloacetate => Citrate + Coenzyme A + H+ in the cytosol. citrate synthase (EC 2.3.3.1, 2.3.3.16, 2.3.3.3), no gene assigned.
- L-Malate + Nicotinamide adenine dinucleotide <=> H+ + Nicotinamide adenine dinucleotide - reduced + Oxaloacetate in the cytosol. malate dehydrogenase (EC 1.1.1.299, 1.1.1.37), no gene assigned.
- FADH2 + Fumarate => FAD + Succinate in the cytosol. fumarate reductase (EC 1.3.5.1), no gene assigned.
- FAD + Succinate => FADH2 + Fumarate in the cytosol. succinate dehydrogenase, no gene assigned.
- Fumarate + Menaquinol 8 => Menaquinone 8 + Succinate in the cytosol. fumarate reductase, no gene assigned.
- ATP + Coenzyme A + Succinate <=> ADP + Phosphate + Succinyl-CoA in the cytosol. succinyl-CoA synthetase (ADP-forming) (EC 6.2.1.5), no gene assigned.
- 2-Demethylmenaquinol 8 + Fumarate => 2-Demethylmenaquinone 8 + Succinate in the cytosol. fumarate reductase (EC 1.3.99.1), no gene assigned.
- Fumarate + H2O <=> L-Malate in the cytosol. fumarase (EC 4.2.1.2), no gene assigned.